One subsystem of OptFlux repository model iCyn731, a genome-scale metabolic model of an organism that the file does not name: 2 reactions and 1 gene.
The model file names no subsystems; reactions are grouped by the subsystem or pathway that their identifiers have in BiGG, VMH, KEGG or MetaCyc, so a group may be only a fragment of its pathway.

1. FMNH2:NADP+ oxidoreductase, EC 1.5.1.29
   H+ + NADPH + FMN => NADP + FMNH2  (cytosol)
   Genes: Cyan7425_3996

2. FMNH2:NAD+ oxidoreductase, EC 1.5.1.29
   NADH + H+ + FMN => NAD + FMNH2  (cytosol)
   Genes: Cyan7425_3996

Subsystem: Butirosin and neomycin biosynthesis